Organism: Escherichia coli K-12 MG1655
EC: 1.14.13.127
General function: Involved in 3-(3-hydroxyphenyl)propionate hydroxylase activity
Specific function: Catalyzes the insertion of one atom of molecular oxygen into position 2 of the phenyl ring of 3-(3- hydroxyphenyl)propionate (3-HPP) and hydroxycinnamic acid (3HCI)

## Pathways
Microbial metabolism in diverse environments (ec01120); Phenylalanine metabolism (ec00360)

## Reactions
3-Hydroxycinnamic acid + Hydrogen ion + NADH + Oxygen => NAD + Water + 2-Hydroxy-3-(4-hydroxyphenyl)propenoic acid

## Metabolites
2-Hydroxy-3-(4-hydroxyphenyl)propenoic acid; 3-(2,3-Dihydroxyphenyl)propanoate; 3-(2,3-Dihydroxyphenyl)propionic acid; 3-(3-Hydroxyphenyl)propanoic acid; 3-(3-Hydroxyphenyl)propionate; 3-Hydroxycinnamic acid; Hydrogen ion; NAD; NADH; Oxygen; Trans-2,3-Dihydroxycinnamate; Water

## Gene Ontology
Function: catalytic activity; monooxygenase activity; oxidoreductase activity
Process: metabolic process; oxidation reduction

## References
PMID 9278503, PMID 9603882, PMID 9098055, PMID 16738553

Protein: 3-(3-hydroxy-phenyl)propionate/3-hydroxycinnamic acid hydroxylase (mhpA, b0347, UniProt P77397); also called 3-HCI hydroxylase, 3-HPP hydroxylase